A biochemical reaction

Equation
D-Arabitol + NAD+ <=> D-Ribulose + NADH + H+

Compounds
  NAD+ (C00003, C21H28N7O14P2)
  NADH (C00004, C21H29N7O14P2)
  H+ (C00080, H)
  D-Ribulose (C00309, C5H10O5)
  D-Arabitol (C01904, C5H12O5)

Substrate-product pairs
  NAD+ / NADH (RC00001)
  D-Ribulose / D-Arabitol (RC00102)

Pathways
  Pentose and glucuronate interconversions (map00040)
  Metabolic pathways (map01100)

Name of this reaction: D-arabinitol:NAD+ 2-oxidoreductase (D-ribulose-forming)
KEGG reaction R07134

Enzymes
  D-arabinitol 2-dehydrogenase (EC 1.1.1.250)

Orthologs
  D-arabinitol 2-dehydrogenase (ARD, K17738)

Cross-references
  RHEA: 17392
